Pathway figure: Tregs attenuate astrogliosis and facilitate neurological recovery by modulating the IL-10/STAT3/PKC/vimentin pathway in astrocytes
Paper: Regulatory T cells attenuate astrogliosis via IL-10/STAT3/PKC/vimentin signaling and promote neurological recovery after spinal cord injury. Ying Li, et al. Neurotherapeutics. 2026 Jan;23(1). PMC12976526, F9
Candidate Homo sapiens genes, from OCR of the figure and alias matching: CCL3, IL10, IL10RA, STAT3, SOCS3, PRRT2, PRKCA, PRKCB, PRKCD, PRKCE, PRKCG, PRKCH, PRKCI, PRKCQ, PRKCZ, PRKD3, DNAJC5G

Caption: Tregs attenuate astrogliosis and facilitate neurological recovery by modulating the IL-10/STAT3/PKC/vimentin pathway in astrocytes. A proposed mechanism for Treg-mediated modulation of astrocyte activation: Treg-derived IL-10 activates the STAT3 signaling in astrocytes, which in turn suppresses PKC phosphorylation and downregulates vimentin expression, thereby maintaining astrocytes in an appropriate activation state. Through this IL-10/STAT3/PKC/vimentin pathway, Tregs attenuate astrogliosis, reduce CSPG deposition, and ultimately facilitate axonal remodeling and functional recovery after SCI
